Organism: Homo sapiens

Complexes listed under this subunit:
- eukaryotic translation initiation factor 2 complex: [this subunit], EIF2S2, EIF2A [Compleat; PMID 12133843, 3044606]
- eukaryotic translation initiation factor 2B complex: [this subunit] x2, EIF2B2 x2, EIF2B5 x2, EIF2B1 x2, EIF2B3 x2, EIF2B4 x2 [Compleat, PDB; PMID 11323413; PDB:6o9z, PDB:7d45, PDB:7d44]

Subunit: EIF2S1